Pathway figure: Targeting programmed cell death in metabolic dysfunction-associated fatty liver disease (MAFLD): a promising new therapy
Paper: Targeting programmed cell death in metabolic dysfunction-associated fatty liver disease (MAFLD): a promising new therapy. Jianan Zhao, et al. Cell Mol Biol Lett. 2021;26:17. PMC8103580, F3
Automatic matches of the figure's words to Homo sapiens gene names (unchecked): TLR4, TRAF2, TRAF5, TNF, TRADD, TAB2, TAB3, RIPK3, MLKL, CYLD, FADD, HMGB1, IL33
Automatic matches of the figure's words to Mus musculus gene names (unchecked): Traf2, Traf5, Tnf, Tradd, Tab2, Tab3, Ripk3, Mlkl, Cyld, Ripk1, Fadd, Hmgb1

Caption: Mechanism of necroptosis and its relationship with MAFLD. (1) TNF activates TNFR1 and recruits TRADD, TRAF2/5, clAP1/2 and LUBAC to form complex I. RIPK1, TAB2/3, Clap1/2 and LUBAC undergo M1 and K48 ubiquitination events and connect and recruit NEMO. IKKa, IKKb and RIPK ubiquitination events lead to the formation of the TAK complex, which phosphorylates IKK2 and activates the NF-KB pathway, cFLIP protein formation, K48 phosphorylation events and proteasome degradation. (2) CYLD or A20 deubiquitinates RIPK1 and induces dissociation of TRADD and RIPK1 to form complex IIa, including FADD, pro-caspase 8, and TRADD. Complex IIb includes RIPK1/3, FADD, and caspase 8. cFLIP inhibits complex IIa and IIb-induced apoptosis. (3) When caspase 8 is inhibited, complex IIc (the necrosome) is formed, containing RIPK1, RIPK3 and MLKL. RIPK1 phosphorylates RIPK3 and activates MLKL to cause changes in cell membrane permeability and necroptosis. The released substances cause inflammation. Activated TLR4 and ROS-activated RIPK3 may be related to liver fibrosis and insulin resistance. Inhibition of RIPK1 and MLKL may improve liver steatosis and insulin resistance
